MNXR170776: reaction in the MetaNetX namespace

Reaction: AH2 (MNXM1105763) + 4-hydroxy-all-trans-beta-carotene (MNXM148288) + O2 (MNXM735438) = A (MNXM35) + 4,4-dihydroxy-all-trans-beta-carotene (MNXM746260) + H2O (WATER)
Not balanced or not checked.
Compounds:
- AH2 (MNXM1105763; chebi:17499), H4*, charge 0, SMILES [H][*]([H])([H])[H]
- 4-hydroxy-all-trans-beta-carotene (MNXM148288; chebi:140677), C40H56O, charge 0, SMILES CC1=C(/C=C/C(C)=C/C=C/C(C)=C/C=C/C=C(C)/C=C/C=C(C)/C=C/C2=C(C)C(O)CCC2(C)C)C(C)(C)CCC1
- O2 (MNXM735438; chebi:15379), O2, charge 0, SMILES O=O
- A (MNXM35; chebi:13193), H4*, charge 0, SMILES [H][*]([H])([H])[H]
- 4,4-dihydroxy-all-trans-beta-carotene (MNXM746260; chebi:140678), C40H56O2, charge 0, SMILES CC1=C(/C=C/C(C)=C/C=C/C(C)=C/C=C/C=C(C)/C=C/C=C(C)/C=C/C2=C(C)C(O)(O)CCC2(C)C)C(C)(C)CCC1
- H2O (WATER; mnx:WATER), H2O, charge 0, SMILES [H]O[H]

The same reaction in each source database:
- Rhea 56728: 4-hydroxy-all-trans-beta-carotene + AH2 + O2 = 4,4-dihydroxy-all-trans-beta-carotene + A + H2O
